CUS1 (SGD:S000004853)
Organism: Saccharomyces cerevisiae S288C
Type: Gene Ontology causal activity model

Annotated activities:
- CUS1 acts in spliceosomal complex assembly [direct assay: PMID 8566755]
- CUS1 has no recorded molecular function [no data found: GO_REF:0000015]
- CUS1 acts in mRNA splicing, via spliceosome [physical interaction: PMID 16314500]
Other statements:
- CUS1 (part of U2 snRNP) [direct assay: PMID 15565172]
- CUS1 (part of U2-type prespliceosome) [direct assay: PMID 16618970]